# L-Isoleucine
Organism: Homo sapiens

Receptors in cell-cell communication lists:
SLC43A1 (Large neutral amino acids transporter small subunit 3): listed by MEBOCOST; metabolite transporter; PMID 31997805
SLC43A2 (Large neutral amino acids transporter small subunit 4): listed by MEBOCOST; metabolite transporter